G5-pppR-mRNAs (cpd27096) in ModelSEED biochemistry

formula C15H19N5O20P4R2, charge -4; SMILES *OP(=O)([O-])O[C@H]1[C@@H](O)[C@H](*)O[C@@H]1COP(=O)([O-])OP(=O)([O-])OP(=O)([O-])OC[C@H]1O[C@@H](n2cnc3c(=O)[nH]c(N)nc32)[C@H](O)[C@@H]1O

Synonyms: G(5')-ppp-R-[mRNA]; G5'ppp5'R-[mRNA]; a 5'-(5'-triphosphoguanosine)-(nucleotide)-[mRNA]; a 5'-guanylated [mRNA]; a G(5')ppPur-mRNA

MetaCyc G5-pppR-mRNAs

Formed in:
- GTP + CPD-8630 <=> PPi + H+ + G5-pppR-mRNAs (rxn40492, EC 2.7.7.50)
- GTP + a diphospho-5'-ribonucleotide-[mRNA] <=> PPi + G5-pppR-mRNAs (rxn57299)
Consumed in:
- S-Adenosyl-L-methionine + G5-pppR-mRNAs <=> S-Adenosyl-homocysteine + m7G5-pppR-mRNAs (rxn20212, EC 2.1.1.56)
- S-Adenosyl-L-methionine + G5-pppR-mRNAs <=> S-Adenosyl-homocysteine + H+ (rxn42370, EC 2.1.1.56)